# endophilin-A
KEGG ortholog K11247
Symbol: SH3GL

## Pathways
- Endocytosis (map04144)

## Diseases
- Acute myeloid leukemia (H00003)

## Functional classification
- KEGG Orthology (KO) > Brite Hierarchies > Protein families: genetic information processing > Membrane trafficking
- Membrane trafficking > Endocytosis > Clathrin-mediated endocytosis > Others
- Membrane trafficking > Endocytosis > Bin/Amphiphysin/Rvs (BAR) family proteins > N-BAR proteins

## Genes in model organisms
- Homo sapiens (human): SH3GL1, SH3GL2, SH3GL3
- Mus musculus (house mouse): Sh3gl2, Sh3gl1, Sh3gl3
- Drosophila melanogaster (fruit fly): EndoA
- Caenorhabditis elegans (nematode): unc-57
- Rattus norvegicus (rat): Sh3gl2, Sh3gl3, Sh3gl1
- Danio rerio (zebrafish): sh3gl1a, sh3gl1b, sh3gl3b, sh3gl2a, sh3gl3a, sh3gl2b

## Cross-references
- TC: 8.A.34.1.1

## References
- Soubeyran P et al. Cbl-CIN85-endophilin complex mediates ligand-induced downregulation of EGF receptors. Nature 416:183-7 (2002) doi:10.1038/416183a
- Schmidt A et al. Endophilin I mediates synaptic vesicle formation by transfer of arachidonate to lysophosphatidic acid. Nature 401:133-41 (1999) doi:10.1038/43613
